Organism: Nitrosomonas europaea (strain ATCC 19718 / CIP 103999 / KCTC 2705 / NBRC 14298)

Member: Thymidylate synthase, gene thyA (NE0568), UniProt Q82WU3, EC 2.1.1.45
  dUMP + (6R)-5,10-methylene-5,6,7,8-tetrahydrofolate = 7,8-dihydrofolate + dTMP [RHEA:12104]
  Location: Cytoplasm
  Evidence for the pathway: by sequence model

Pathway: dTTP biosynthesis (pyrimidine metabolism) in Nitrosomonas europaea (strain ATCC 19718 / CIP 103999 / KCTC 2705 / NBRC 14298).
